A biochemical reaction

## Equation
Dihydrozeatin + NADP+ <=> Zeatin + NADPH + H+

## Compounds
NADPH (C00005, C21H30N7O17P3)
NADP+ (C00006, C21H29N7O17P3)
H+ (C00080, H)
Zeatin (C00371, C10H13N5O)
Dihydrozeatin (C02029, C10H15N5O)

## Substrate-product pairs
NADPH / NADP+ (RC00001)
Zeatin / Dihydrozeatin (RC00212)

## Pathways
Zeatin biosynthesis (map00908)
Biosynthesis of secondary metabolites (map01110)

Name of this reaction: dihydrozeatin:NADP oxidoreductase
KEGG reaction R05702

## Enzymes
zeatin reductase (EC 1.3.1.69)

## Cross-references
RHEA: 12760
